chaetoglobosin A (cpd31707) in ModelSEED biochemistry

formula C32H36N2O5, charge 0, mass 528.647; SMILES C/C1=C\[C@@H](C)C/C=C/[C@H]2[C@@H]3O[C@]3(C)[C@@H](C)[C@H]3[C@H](Cc4c[nH]c5ccccc45)NC(=O)[C@@]32C(=O)/C=C/C(=O)[C@@H]1O; InChIKey OUMWCYMRLMEZJH-VOXRAUTJSA-N

MetaCyc CPD-17433

Formed in:
- O2 + H+ + NADH-P-OR-NOP + 20-dihydro-chaetoglobosin A <=> 2 H2O + NAD-P-OR-NOP + chaetoglobosin A (rxn45729)
- O2 + Reduced flavin + chaetoglobosin J <=> H2O + H+ + Flavin + chaetoglobosin A (rxn47083)
- O2 + Reduced flavin + 20-dihydro-chaetoglobosin A <=> 2 H2O + H+ + Flavin + chaetoglobosin A (rxn59631)